manganese(III)-tetrakis(4-benzoic acid)porphyrin
Homo sapiens, Comparative Toxicogenomics Database, MeSH C097284

Manganese(III)-tetrakis(4-benzoic acid)porphyrin results in increased expression of mRNA:
- CAT, SOD2 (PMID 30243747)

Manganese(III)-tetrakis(4-benzoic acid)porphyrin results in decreased expression of mRNA:
- GPX1, SOD1 (PMID 30243747)

Manganese(III)-tetrakis(4-benzoic acid)porphyrin results in decreased susceptibility to protein:
- LEP (PMID 11342529)
- TNFSF10 (PMID 20971099)

Manganese(III)-tetrakis(4-benzoic acid)porphyrin results in increased expression of protein:
- NDUFB6, NDUFS7 (PMID 19523936)

Interactions in context:
- manganese(III)-tetrakis(4-benzoic acid)porphyrin inhibits the reaction [Estradiol results in increased phosphorylation of AKT1 protein] (PMID 23000059)
- manganese(III)-tetrakis(4-benzoic acid)porphyrin inhibits the reaction [melamine results in increased expression of BAD protein] (PMID 22915474)
- manganese(III)-tetrakis(4-benzoic acid)porphyrin inhibits the reaction [melamine results in increased expression of BAX protein] (PMID 22915474)
- manganese(III)-tetrakis(4-benzoic acid)porphyrin inhibits the reaction [Curcumin results in increased ubiquitination of and results in increased degradation of BCL2 protein] (PMID 20127174)
- manganese(III)-tetrakis(4-benzoic acid)porphyrin inhibits the reaction [Glucose results in decreased expression of BCL2 protein] (PMID 18088078)
- manganese(III)-tetrakis(4-benzoic acid)porphyrin inhibits the reaction [sodium bichromate results in decreased expression of BCL2 protein] (PMID 18544562)
- manganese(III)-tetrakis(4-benzoic acid)porphyrin inhibits the reaction [sodium bichromate results in increased ubiquitination of BCL2 protein] (PMID 18544562)
- manganese(III)-tetrakis(4-benzoic acid)porphyrin inhibits the reaction [Glucose results in increased expression of CASP3 protein] (PMID 18088078)
- manganese(III)-tetrakis(4-benzoic acid)porphyrin inhibits the reaction [melamine results in increased cleavage of CASP3 protein] (PMID 22915474)
- manganese(III)-tetrakis(4-benzoic acid)porphyrin inhibits the reaction [[XCT790 results in increased abundance of Reactive Oxygen Species] which results in increased activity of CASP3 protein] (PMID 19464277)
- manganese(III)-tetrakis(4-benzoic acid)porphyrin inhibits the reaction [[XCT790 results in increased abundance of Reactive Oxygen Species] which results in increased activity of CASP7 protein] (PMID 19464277)
- manganese(III)-tetrakis(4-benzoic acid)porphyrin inhibits the reaction [[Resveratrol co-treated with Panobinostat] results in increased cleavage of CASP8 protein] (PMID 22923501)
- manganese(III)-tetrakis(4-benzoic acid)porphyrin inhibits the reaction [[Resveratrol co-treated with Vorinostat] results in increased cleavage of CASP8 protein] (PMID 22923501)
- manganese(III)-tetrakis(4-benzoic acid)porphyrin inhibits the reaction [[XCT790 results in increased abundance of Reactive Oxygen Species] which results in increased activity of CASP8 protein] (PMID 19464277)
- manganese(III)-tetrakis(4-benzoic acid)porphyrin inhibits the reaction [melamine results in increased cleavage of CASP9 protein] (PMID 22915474)
- manganese(III)-tetrakis(4-benzoic acid)porphyrin inhibits the reaction [Resveratrol results in increased cleavage of CASP9 protein] (PMID 22923501)
- manganese(III)-tetrakis(4-benzoic acid)porphyrin inhibits the reaction [sodium bichromate results in increased activity of CASP9 protein] (PMID 18544562)
- manganese(III)-tetrakis(4-benzoic acid)porphyrin inhibits the reaction [[XCT790 results in increased abundance of Reactive Oxygen Species] which results in increased activity of CASP9 protein] (PMID 19464277)
- Plant Extracts promotes the reaction [manganese(III)-tetrakis(4-benzoic acid)porphyrin results in increased expression of CAT mRNA] (PMID 30243747)
- manganese(III)-tetrakis(4-benzoic acid)porphyrin inhibits the reaction [melamine results in increased expression of CCL2 mRNA] (PMID 22915474)
- manganese(III)-tetrakis(4-benzoic acid)porphyrin inhibits the reaction [CD28 protein results in increased abundance of Calcium] (PMID 14607919)
- manganese(III)-tetrakis(4-benzoic acid)porphyrin inhibits the reaction [CD28 protein results in increased abundance of Nitric Oxide] (PMID 14607919)
- manganese(III)-tetrakis(4-benzoic acid)porphyrin inhibits the reaction [CD28 protein results in increased abundance of Reactive Oxygen Species] (PMID 14607919)
- manganese(III)-tetrakis(4-benzoic acid)porphyrin inhibits the reaction [lopinavir-ritonavir drug combination results in increased expression of CDKN1A protein] (PMID 20884875)
- manganese(III)-tetrakis(4-benzoic acid)porphyrin inhibits the reaction [Ritonavir results in increased expression of CDKN1A protein] (PMID 20884875)
- manganese(III)-tetrakis(4-benzoic acid)porphyrin inhibits the reaction [FN1 protein modified form results in increased expression of CHUK protein modified form] (PMID 17395008)
- manganese(III)-tetrakis(4-benzoic acid)porphyrin inhibits the reaction [FMR1 5' UTR mutant form results in decreased activity of CS protein] (PMID 27385396)
- manganese(III)-tetrakis(4-benzoic acid)porphyrin inhibits the reaction [Glucose results in increased expression of CYBA protein] (PMID 18088078)
- manganese(III)-tetrakis(4-benzoic acid)porphyrin inhibits the reaction [FN1 protein modified form results in increased expression of and results in increased secretion of and results in increased activity of MMP13 protein] (PMID 17395008)
- manganese(III)-tetrakis(4-benzoic acid)porphyrin inhibits the reaction [FN1 protein modified form results in increased expression of and results in increased secretion of MMP10 protein] (PMID 17395008)
- manganese(III)-tetrakis(4-benzoic acid)porphyrin inhibits the reaction [FN1 protein modified form results in increased expression of and results in increased secretion of MMP1 protein] (PMID 17395008)
- manganese(III)-tetrakis(4-benzoic acid)porphyrin inhibits the reaction [FN1 protein modified form results in increased expression of and results in increased secretion of MMP3 protein] (PMID 17395008)
- manganese(III)-tetrakis(4-benzoic acid)porphyrin inhibits the reaction [FN1 protein modified form results in increased expression of and results in increased secretion of TIMP1 protein] (PMID 17395008)
- manganese(III)-tetrakis(4-benzoic acid)porphyrin inhibits the reaction [FN1 protein modified form results in increased expression of MAPK8 protein modified form] (PMID 17395008)
- manganese(III)-tetrakis(4-benzoic acid)porphyrin inhibits the reaction [FN1 protein modified form results in increased expression of MAPK9 protein modified form] (PMID 17395008)
- manganese(III)-tetrakis(4-benzoic acid)porphyrin inhibits the reaction [FN1 protein modified form results in increased expression of NFKBIA protein modified form] (PMID 17395008)
- manganese(III)-tetrakis(4-benzoic acid)porphyrin inhibits the reaction [FN1 protein modified form results in increased expression of RELA protein modified form] (PMID 17395008)
- manganese(III)-tetrakis(4-benzoic acid)porphyrin inhibits the reaction [FN1 protein modified form results in increased phosphorylation of MAPK1 protein] (PMID 17395008)
- manganese(III)-tetrakis(4-benzoic acid)porphyrin inhibits the reaction [FN1 protein modified form results in increased phosphorylation of MAPK3 protein] (PMID 17395008)
- manganese(III)-tetrakis(4-benzoic acid)porphyrin inhibits the reaction [melamine results in increased expression of FN1 mRNA] (PMID 22915474)
- manganese(III)-tetrakis(4-benzoic acid)porphyrin inhibits the reaction [melamine results in increased expression of FN1 protein] (PMID 22915474)
- manganese(III)-tetrakis(4-benzoic acid)porphyrin inhibits the reaction [lopinavir-ritonavir drug combination results in increased activity of GLB1 protein] (PMID 20884875)
- manganese(III)-tetrakis(4-benzoic acid)porphyrin inhibits the reaction [Ritonavir results in increased activity of GLB1 protein] (PMID 20884875)
- manganese(III)-tetrakis(4-benzoic acid)porphyrin inhibits the reaction [[fludarabine co-treated with LAQ824] results in increased expression of H2AX protein] (PMID 18852132)
- manganese(III)-tetrakis(4-benzoic acid)porphyrin inhibits the reaction [LAQ824 results in increased expression of H2AX protein] (PMID 18852132)
- manganese(III)-tetrakis(4-benzoic acid)porphyrin inhibits the reaction [Resveratrol promotes the reaction [Panobinostat results in increased expression of H2AX protein]] (PMID 22923501)
- manganese(III)-tetrakis(4-benzoic acid)porphyrin inhibits the reaction [Glucose results in increased expression of ICAM1 mRNA] (PMID 16285992)
- manganese(III)-tetrakis(4-benzoic acid)porphyrin inhibits the reaction [Glucose results in increased expression of ICAM1 protein] (PMID 16285992)
- manganese(III)-tetrakis(4-benzoic acid)porphyrin inhibits the reaction [melamine results in increased expression of IL6 mRNA] (PMID 22915474)
- manganese(III)-tetrakis(4-benzoic acid)porphyrin inhibits the reaction [INS protein results in increased chemical synthesis of Hydrogen Peroxide] (PMID 22031853)
- manganese(III)-tetrakis(4-benzoic acid)porphyrin inhibits the reaction [INS protein results in increased expression of TRPC6 protein] (PMID 22031853)
- manganese(III)-tetrakis(4-benzoic acid)porphyrin inhibits the reaction [Glucose results in decreased activity of KCNH2 protein] (PMID 12531891)
- manganese(III)-tetrakis(4-benzoic acid)porphyrin inhibits the reaction [TNF protein results in decreased activity of KCNH2 protein] (PMID 14973143)
- manganese(III)-tetrakis(4-benzoic acid)porphyrin inhibits the reaction [LEP protein results in increased chemical synthesis of Reactive Oxygen Species] (PMID 11342529)
- manganese(III)-tetrakis(4-benzoic acid)porphyrin inhibits the reaction [isocarbophos analog results in increased phosphorylation of MAPK1 protein] (PMID 20688129)
- manganese(III)-tetrakis(4-benzoic acid)porphyrin inhibits the reaction [S100A4 protein results in increased phosphorylation of MAPK1 protein] (PMID 16948116)
- manganese(III)-tetrakis(4-benzoic acid)porphyrin inhibits the reaction [isocarbophos analog results in increased phosphorylation of MAPK3 protein] (PMID 20688129)
- manganese(III)-tetrakis(4-benzoic acid)porphyrin inhibits the reaction [S100A4 protein results in increased phosphorylation of MAPK3 protein] (PMID 16948116)
- manganese(III)-tetrakis(4-benzoic acid)porphyrin inhibits the reaction [VEGFA protein results in increased activity of MAPK9 protein] (PMID 12855698)
- manganese(III)-tetrakis(4-benzoic acid)porphyrin results in decreased expression of and results in decreased secretion of MMP10 protein (PMID 17395008)
- manganese(III)-tetrakis(4-benzoic acid)porphyrin inhibits the reaction [S100A4 protein results in increased expression of MMP13 mRNA] (PMID 16948116)
- manganese(III)-tetrakis(4-benzoic acid)porphyrin inhibits the reaction [S100A4 protein results in increased expression of MMP13 protein] (PMID 16948116)
- manganese(III)-tetrakis(4-benzoic acid)porphyrin results in decreased expression of and results in decreased secretion of MMP3 protein (PMID 17395008)
- manganese(III)-tetrakis(4-benzoic acid)porphyrin inhibits the reaction [Glucose results in increased expression of NCF1 protein] (PMID 18088078)
- manganese(III)-tetrakis(4-benzoic acid)porphyrin inhibits the reaction [Galactosamine results in decreased expression of NDUFB6 mRNA] (PMID 19523936)
- manganese(III)-tetrakis(4-benzoic acid)porphyrin inhibits the reaction [Glucose results in increased expression of PRKCB protein] (PMID 16285992)
- manganese(III)-tetrakis(4-benzoic acid)porphyrin inhibits the reaction [Glucose results in increased expression of PRKCB protein alternative form] (PMID 16285992)
- manganese(III)-tetrakis(4-benzoic acid)porphyrin inhibits the reaction [Glucose results in increased expression of PRKCD protein] (PMID 16285992)
- manganese(III)-tetrakis(4-benzoic acid)porphyrin inhibits the reaction [S100A4 protein results in increased phosphorylation of PTK2B protein] (PMID 16948116)
- manganese(III)-tetrakis(4-benzoic acid)porphyrin inhibits the reaction [RELA protein affects the susceptibility to Oxygen deficiency] (PMID 17671207)
- manganese(III)-tetrakis(4-benzoic acid)porphyrin inhibits the reaction [S100A4 protein results in increased phosphorylation of RELA protein] (PMID 16948116)
- manganese(III)-tetrakis(4-benzoic acid)porphyrin inhibits the reaction [Glucose results in increased expression of SELE mRNA] (PMID 16285992)
- manganese(III)-tetrakis(4-benzoic acid)porphyrin inhibits the reaction [Glucose results in increased expression of SELE protein] (PMID 16285992)
- Plant Extracts promotes the reaction [manganese(III)-tetrakis(4-benzoic acid)porphyrin results in decreased expression of SOD1 mRNA] (PMID 30243747)
- manganese(III)-tetrakis(4-benzoic acid)porphyrin inhibits the reaction [[Sodium Cholate co-treated with Deoxycholic Acid co-treated with Glycocholic Acid co-treated with Taurocholic Acid] results in decreased expression of and results in decreased activity of SOD2 protein] (PMID 22316666)
- manganese(III)-tetrakis(4-benzoic acid)porphyrin promotes the reaction [[Sodium Cholate co-treated with Deoxycholic Acid co-treated with Glycocholic Acid co-treated with Taurocholic Acid] results in increased expression of SOD2 protein] (PMID 22316666)
- Plant Extracts promotes the reaction [manganese(III)-tetrakis(4-benzoic acid)porphyrin results in increased expression of SOD2 mRNA] (PMID 30243747)
- manganese(III)-tetrakis(4-benzoic acid)porphyrin inhibits the reaction [melamine results in increased expression of TGFB1 mRNA] (PMID 22915474)
- manganese(III)-tetrakis(4-benzoic acid)porphyrin inhibits the reaction [melamine results in increased expression of TGFB1 protein] (PMID 22915474)
- manganese(III)-tetrakis(4-benzoic acid)porphyrin inhibits the reaction [TNF protein results in increased abundance of Reactive Oxygen Species] (PMID 14973143)
- manganese(III)-tetrakis(4-benzoic acid)porphyrin inhibits the reaction [Panobinostat promotes the reaction [Resveratrol results in increased expression of TNFRSF10B protein]] (PMID 22923501)
- manganese(III)-tetrakis(4-benzoic acid)porphyrin inhibits the reaction [Resveratrol results in increased expression of TNFRSF10B protein] (PMID 22923501)
- manganese(III)-tetrakis(4-benzoic acid)porphyrin inhibits the reaction [lopinavir-ritonavir drug combination results in increased expression of TP53 protein] (PMID 20884875)
- manganese(III)-tetrakis(4-benzoic acid)porphyrin inhibits the reaction [Ritonavir results in increased expression of TP53 protein] (PMID 20884875)
- [Plant Extracts co-treated with manganese(III)-tetrakis(4-benzoic acid)porphyrin] results in increased expression of TXNRD1 mRNA (PMID 30243747)
- manganese(III)-tetrakis(4-benzoic acid)porphyrin inhibits the reaction [Glucose results in increased expression of VCAM1 mRNA] (PMID 16285992)
- manganese(III)-tetrakis(4-benzoic acid)porphyrin inhibits the reaction [Glucose results in increased expression of VCAM1 protein] (PMID 16285992)
- manganese(III)-tetrakis(4-benzoic acid)porphyrin inhibits the reaction [melamine results in increased expression of VCAM1 mRNA] (PMID 22915474)

Effects on cell and tissue processes:
- manganese(III)-tetrakis(4-benzoic acid)porphyrin inhibits the reaction [Glucose results in increased activation of protein kinase C activity], in Human Umbilical Vein Endothelial Cells, Cells, Cultured (PMID 16285992)
- Ascorbic Acid inhibits the reaction [manganese(III)-tetrakis(4-benzoic acid)porphyrin results in increased apoptotic process], in Jurkat Cells (PMID 17325128)
- manganese(III)-tetrakis(4-benzoic acid)porphyrin inhibits the reaction [Panobinostat promotes the reaction [Resveratrol results in increased apoptotic process]], in U937 Cells (PMID 22923501)
- manganese(III)-tetrakis(4-benzoic acid)porphyrin inhibits the reaction [Resveratrol results in increased apoptotic process], in U937 Cells (PMID 22923501)
- manganese(III)-tetrakis(4-benzoic acid)porphyrin inhibits the reaction [Vorinostat promotes the reaction [Resveratrol results in increased apoptotic process]], in U937 Cells (PMID 22923501)
- manganese(III)-tetrakis(4-benzoic acid)porphyrin promotes the reaction [[Air Pollutants results in increased abundance of Particulate Matter] inhibits the reaction [Calcimycin results in increased apoptotic process]], in Bronchi, Epithelial Cells, Cell Line (PMID 26419736)
- manganese(III)-tetrakis(4-benzoic acid)porphyrin inhibits the reaction [HMGB1 protein results in decreased ATP biosynthetic process], in Lung, Endothelial Cells, Cells, Cultured (PMID 25979658)
- manganese(III)-tetrakis(4-benzoic acid)porphyrin inhibits the reaction [HMGB1 protein affects cell-cell junction organization], in Lung, Endothelial Cells, Cells, Cultured (PMID 25979658)
- manganese(III)-tetrakis(4-benzoic acid)porphyrin inhibits the reaction [Acetaminophen promotes the reaction [Staurosporine results in increased cell death]], in Brain, Cell Line, Tumor (PMID 17245372)
- manganese(III)-tetrakis(4-benzoic acid)porphyrin inhibits the reaction [bisphenol A results in increased cell death], in Bone and Bones, Mesenchymal Stem Cells (PMID 26822619)
- manganese(III)-tetrakis(4-benzoic acid)porphyrin inhibits the reaction [ciglitazone results in increased cell death], in Jurkat Cells (PMID 17325128)
- manganese(III)-tetrakis(4-benzoic acid)porphyrin inhibits the reaction [Glucose results in increased cell death], in Cells, Cultured, Umbilical Veins, Endothelial Cells (PMID 18088078)
- manganese(III)-tetrakis(4-benzoic acid)porphyrin results in decreased cell growth, in Foreskin, Fibroblasts, Cell Line (PMID 30243747)
- [Plant Extracts co-treated with manganese(III)-tetrakis(4-benzoic acid)porphyrin] results in increased cell growth, in Foreskin, Fibroblasts, Cell Line (PMID 30243747)
- manganese(III)-tetrakis(4-benzoic acid)porphyrin inhibits the reaction [Glucose results in increased DNA modification], in Human Umbilical Vein Endothelial Cells, Cells, Cultured (PMID 16285992)
- manganese(III)-tetrakis(4-benzoic acid)porphyrin inhibits the reaction [Glucose results in increased DNA modification], in Retina, Endothelial Cells (PMID 20524146)
- [manganese(III)-tetrakis(4-benzoic acid)porphyrin inhibits the reaction [Glucose results in increased DNA modification]] which results in increased abundance of 8-Hydroxy-2'-Deoxyguanosine, in Human Umbilical Vein Endothelial Cells, Cells, Cultured (PMID 16285992)
- manganese(III)-tetrakis(4-benzoic acid)porphyrin inhibits the reaction [[Glucose results in increased DNA modification] which results in increased abundance of 8-Hydroxy-2'-Deoxyguanosine], in Retina, Endothelial Cells (PMID 20524146)
- manganese(III)-tetrakis(4-benzoic acid)porphyrin results in increased lipid catabolic process, in Foreskin, Fibroblasts, Cell Line (PMID 30243747)
- Plant Extracts inhibits the reaction [manganese(III)-tetrakis(4-benzoic acid)porphyrin results in increased lipid catabolic process], in Foreskin, Fibroblasts, Cell Line (PMID 30243747)
- manganese(III)-tetrakis(4-benzoic acid)porphyrin inhibits the reaction [HMGB1 protein results in decreased mitochondrial DNA replication], in Lung, Endothelial Cells, Cells, Cultured (PMID 25979658)
- manganese(III)-tetrakis(4-benzoic acid)porphyrin results in increased nitric oxide biosynthetic process, in Foreskin, Fibroblasts, Cell Line (PMID 30243747)
- Plant Extracts inhibits the reaction [manganese(III)-tetrakis(4-benzoic acid)porphyrin results in increased nitric oxide biosynthetic process], in Foreskin, Fibroblasts, Cell Line (PMID 30243747)
- manganese(III)-tetrakis(4-benzoic acid)porphyrin inhibits the reaction [Glucose results in increased peptidyl-tyrosine modification], in Retina, Endothelial Cells (PMID 20524146)
- manganese(III)-tetrakis(4-benzoic acid)porphyrin inhibits the reaction [Staurosporine results in increased phosphatidylserine exposure on apoptotic cell surface], in HL-60 Cells (PMID 19002561)
- manganese(III)-tetrakis(4-benzoic acid)porphyrin inhibits the reaction [[Reactive Oxygen Species results in decreased positive regulation of T cell receptor signaling pathway] which results in decreased positive regulation of activated T cell proliferation], in T-Lymphocytes, Cells, Cultured (PMID 11916964)
- manganese(III)-tetrakis(4-benzoic acid)porphyrin inhibits the reaction [Curcumin results in increased positive regulation of anoikis], in Lung, Cell Line, Tumor (PMID 20127174)
- manganese(III)-tetrakis(4-benzoic acid)porphyrin inhibits the reaction [Curcumin results in increased positive regulation of anoikis], in Bronchi, Epithelial Cells, Cell Line (PMID 20127174)
- manganese(III)-tetrakis(4-benzoic acid)porphyrin inhibits the reaction [Curcumin results in increased positive regulation of anoikis], in Melanocytes, Cell Line, Tumor (PMID 20127174)
- manganese(III)-tetrakis(4-benzoic acid)porphyrin inhibits the reaction [[IL1B protein co-treated with IFNG protein] results in increased positive regulation of apoptotic DNA fragmentation], in Heart Ventricles, Myocytes, Cardiac, Cells, Cultured (PMID 10532951)
- manganese(III)-tetrakis(4-benzoic acid)porphyrin inhibits the reaction [Staurosporine results in increased positive regulation of apoptotic DNA fragmentation], in HL-60 Cells (PMID 19002561)
- manganese(III)-tetrakis(4-benzoic acid)porphyrin inhibits the reaction [Glucose results in increased positive regulation of cell population proliferation], in Retina, Endothelial Cells (PMID 20524146)
- manganese(III)-tetrakis(4-benzoic acid)porphyrin inhibits the reaction [Staurosporine results in decreased positive regulation of mitochondrial membrane potential], in HL-60 Cells, Mitochondria (PMID 19002561)
- manganese(III)-tetrakis(4-benzoic acid)porphyrin inhibits the reaction [Staurosporine results in increased positive regulation of mitochondrial outer membrane permeabilization involved in apoptotic signaling pathway], in HL-60 Cells (PMID 19002561)
- manganese(III)-tetrakis(4-benzoic acid)porphyrin inhibits the reaction [[Staurosporine results in increased positive regulation of mitochondrial outer membrane permeabilization involved in apoptotic signaling pathway] which affects the localization of SOD1 protein], in HL-60 Cells (PMID 19002561)
- manganese(III)-tetrakis(4-benzoic acid)porphyrin inhibits the reaction [FN1 protein modified form results in increased positive regulation of NF-kappaB transcription factor activity], in Ankle Joint, Cartilage, Chondrocytes, Cells, Cultured (PMID 17395008)
- manganese(III)-tetrakis(4-benzoic acid)porphyrin inhibits the reaction [FN1 protein modified form results in increased positive regulation of p38MAPK cascade], in Ankle Joint, Cartilage, Chondrocytes, Cells, Cultured (PMID 17395008)
- manganese(III)-tetrakis(4-benzoic acid)porphyrin inhibits the reaction [Curcumin results in increased positive regulation of reactive oxygen species biosynthetic process], in Lung, Cell Line, Tumor (PMID 20127174)
- manganese(III)-tetrakis(4-benzoic acid)porphyrin inhibits the reaction [Dactinomycin results in increased positive regulation of reactive oxygen species biosynthetic process], in HL-60 Cells (PMID 19002561)
- manganese(III)-tetrakis(4-benzoic acid)porphyrin inhibits the reaction [Glucose results in increased positive regulation of reactive oxygen species biosynthetic process], in HEK293 Cells (PMID 12531891)
- manganese(III)-tetrakis(4-benzoic acid)porphyrin inhibits the reaction [Glucose results in increased positive regulation of reactive oxygen species biosynthetic process], in Retina, Endothelial Cells (PMID 20524146)
- manganese(III)-tetrakis(4-benzoic acid)porphyrin inhibits the reaction [Staurosporine results in increased positive regulation of reactive oxygen species biosynthetic process], in HL-60 Cells (PMID 19002561)
- manganese(III)-tetrakis(4-benzoic acid)porphyrin inhibits the reaction [[Xanthine co-treated with XDH protein] results in increased positive regulation of reactive oxygen species biosynthetic process], in HEK293 Cells (PMID 12531891)
- manganese(III)-tetrakis(4-benzoic acid)porphyrin inhibits the reaction [Staurosporine results in increased positive regulation of release of cytochrome c from mitochondria], in HL-60 Cells (PMID 19002561)
- manganese(III)-tetrakis(4-benzoic acid)porphyrin inhibits the reaction [[Staurosporine results in increased positive regulation of release of cytochrome c from mitochondria] which affects the localization of CYCS protein], in HL-60 Cells (PMID 19002561)
- manganese(III)-tetrakis(4-benzoic acid)porphyrin inhibits the reaction [VEGFA protein results in increased positive regulation of ruffle assembly], in Human Umbilical Vein Endothelial Cells (PMID 12855698)
- manganese(III)-tetrakis(4-benzoic acid)porphyrin inhibits the reaction [Reactive Oxygen Species results in decreased positive regulation of T cell receptor signaling pathway], in T-Lymphocytes, Cells, Cultured (PMID 11916964)
- manganese(III)-tetrakis(4-benzoic acid)porphyrin inhibits the reaction [Glucose results in increased positive regulation of vascular endothelial growth factor production], in Retina, Endothelial Cells (PMID 20524146)
- manganese(III)-tetrakis(4-benzoic acid)porphyrin inhibits the reaction [Dactinomycin results in increased protein oxidation], in HL-60 Cells, Mitochondria (PMID 19002561)
- manganese(III)-tetrakis(4-benzoic acid)porphyrin inhibits the reaction [Staurosporine results in increased protein oxidation], in HL-60 Cells, Mitochondria (PMID 19002561)
- manganese(III)-tetrakis(4-benzoic acid)porphyrin results in increased protein oxidation, in Foreskin, Fibroblasts, Cell Line (PMID 30243747)
- Plant Extracts inhibits the reaction [manganese(III)-tetrakis(4-benzoic acid)porphyrin results in increased protein oxidation], in Foreskin, Fibroblasts, Cell Line (PMID 30243747)
- manganese(III)-tetrakis(4-benzoic acid)porphyrin inhibits the reaction [lopinavir-ritonavir drug combination results in increased reactive oxygen species biosynthetic process], in Coronary Vessels, Endothelial Cells (PMID 20884875)
- manganese(III)-tetrakis(4-benzoic acid)porphyrin inhibits the reaction [Ritonavir results in increased reactive oxygen species biosynthetic process], in Coronary Vessels, Endothelial Cells (PMID 20884875)
- manganese(III)-tetrakis(4-benzoic acid)porphyrin results in increased reactive oxygen species biosynthetic process, in Foreskin, Fibroblasts, Cell Line (PMID 30243747)
- Plant Extracts inhibits the reaction [manganese(III)-tetrakis(4-benzoic acid)porphyrin results in increased reactive oxygen species biosynthetic process], in Foreskin, Fibroblasts, Cell Line (PMID 30243747)
- manganese(III)-tetrakis(4-benzoic acid)porphyrin inhibits the reaction [[Panobinostat co-treated with Resveratrol] results in increased reactive oxygen species metabolic process], in U937 Cells (PMID 22923501)
- manganese(III)-tetrakis(4-benzoic acid)porphyrin inhibits the reaction [Resveratrol results in increased reactive oxygen species metabolic process], in U937 Cells (PMID 22923501)
- manganese(III)-tetrakis(4-benzoic acid)porphyrin inhibits the reaction [[Vorinostat co-treated with Resveratrol] results in increased reactive oxygen species metabolic process], in U937 Cells (PMID 22923501)
- manganese(III)-tetrakis(4-benzoic acid)porphyrin inhibits the reaction [HMGB1 protein affects regulation of mitochondrial membrane potential], in Lung, Endothelial Cells, Cells, Cultured (PMID 25979658)
- [Plant Extracts co-treated with manganese(III)-tetrakis(4-benzoic acid)porphyrin] results in decreased superoxide anion generation, in Foreskin, Fibroblasts, Cell Line (PMID 30243747)
- manganese(III)-tetrakis(4-benzoic acid)porphyrin inhibits the reaction [HMGB1 protein results in increased superoxide dismutase activity], in Lung, Endothelial Cells, Cells, Cultured (PMID 25979658)
- manganese(III)-tetrakis(4-benzoic acid)porphyrin inhibits the reaction [[Sodium Cholate co-treated with Deoxycholic Acid co-treated with Glycocholic Acid co-treated with Taurocholic Acid] results in decreased superoxide dismutase activity], in Esophagus, Cell Line (PMID 22316666)
